KCTD17
Organism: Homo sapiens
Identifier: Q8N5Z5
Protein name: BTB/POZ domain-containing protein KCTD17

Regulation collected from pathway and interaction resources:
1. STK16 (Serine/threonine-protein kinase 16) acts on KCTD17 [HPRD, HuRI, IntAct, PhosphoPoint, SPIKE; PMID 16189514, 25416956, 32296183]
2. ATM (Serine-protein kinase ATM) acts on KCTD17 [SPIKE; PMID 17525332]
3. Signalling regulators without a cited paper, each acts on KCTD17: CDK18 [PhosphoPoint]
4. Binding partners, no direction known: AQP1 [HPRD, SPIKE; PMID 16189514]; DMC1 [HINT, IntAct; PMID 25910212, 25416956, 31515488]; KCTD17 [HINT, HPRD, InnateDB; PMID 28963344, 16189514]; LNX1 [HPRD, SPIKE; PMID 16189514, 16713569]; LRRC18 [HPRD, SPIKE; PMID 16189514]; NIF3L1 [HPRD, SPIKE; PMID 16189514, 16713569]; NUDT18 [HPRD, SPIKE; PMID 16189514, 17145710]; PSMA1 [HPRD, SPIKE; PMID 16189514, 16713569]; RWDD4 [HPRD, SPIKE; PMID 16189514]; TUBGCP4 [HPRD, SPIKE; PMID 16189514]

Intercellular roles and location: intracellular